MNXR131586: xanthine dehydrogenase

Reaction: urate + Reduced 3-acetylpyridine-adenine dinucleotide = xanthine + 3-Acetylpyridine-adenine dinucleotide + H2O
Not balanced or not checked.
EC numbers: 1.17.1.4 (xanthine dehydrogenase)

The same reaction in each source database:
- SABIO-RK 12908: H2O + Xanthine + 3-Acetylpyridine-adenine dinucleotide = H+ + Urate + Reduced 3-acetylpyridine-adenine dinucleotide
